tetrabromobisphenol A
Danio rerio, Comparative Toxicogenomics Database, MeSH C020806

Tetrabromobisphenol A results in increased expression of mRNA:
- abracl, apoc1, aqp3a, arpc1b, atf3, aurkb, c3b.2, c4b, calub, ccnb1, cdc20, chia.6, cldn23.1, cnpy1, ctsk, cyp2k18, ebi3, elf3, epdl1, esco2, f7i, fitm1l, ftcd, gch2, gna14, hbae1.3, hbbe1.2, hbbe1.3, hbbe2, hyou1, igfbp2a, irg1l, krcp, lrrc39, lygl1, mcm3, muc5.1, mybl2b, nenf, nipsnap3a, plekhs1.1, psat1, psmb5, ptrhd1, rbp2b, s100v1, slc22a7a, slc4a1a, slc51a, socs3b, sord, tmem176l.4, uhrf1 (PMID 38730555)
- baxa, casp9, tp53 (PMID 24596333)
- mmp13a.1, mmp2, mmp9 (PMID 20728951)
- sult1st2, sult1st5, ugt1ab (PMID 25544063)
- aldh18a1, pgam1a (PMID 18976794)
- dio1, pax8 (PMID 30763833)
- thraa, ttr (PMID 22100034)
- vtg1 (PMID 22351617)

Tetrabromobisphenol A affects the expression of mRNA:
- boc, crebbpb, csnk1a1, cth, cxcr4a, cyp2k6, dnm1l, eif2s1b, fabp10a, fabp7a, fbl, fgb, glud1a, gstp1.2, h2az2b, higd1a, hip1, hsp70.3, idh1, il17rd, klhl11, lyrm1, map2k6, men1, metap1, mitfb, myo7aa, or30bw1, pck1, pla2g4aa, psma6l, rars1, rbp2a, rhoaa, rhoca, rps13, six6b, slc38a4, snai1a, snx3, sox2, strn3, sult2st1, tbpl1, tpt1, tenm3, tmpoa, ube2d2, usp7, vamp3, wdr33, wnt11 (PMID 18976794)
- tshba (PMID 22100034)

Tetrabromobisphenol A results in decreased expression of mRNA:
- ece2b, guca1d, kctd17, klf9, klhl38b, nfil3-6, opn3, satb2, slc10a2, stxbp4, tppp, trim35-12, tub (PMID 38730555)
- actb2, bhmt, brd8b, rbp4, wdr1 (PMID 18976794)
- cat, gpx1a, sod1 (PMID 25846749)
- bcl2a (PMID 24596333)
- dio3b (PMID 25544063)
- tpo (PMID 26765085)

Tetrabromobisphenol A results in increased expression of protein:
- ccr12b.2, cdk5r1a, cib2, col4a3, fn1b, gaa, hagh, her11, mmp9, ncf2, ntrk1, rxraa, tnni1a, ugt1a7, ugt2a3, ugt2b3, ugt2b5, ugt5b6 (PMID 27239688)
- hsp70.3 (PMID 18767142)

Tetrabromobisphenol A results in decreased expression of protein:
- acta1b, ctslb, dub, her7, htr1d, myl1, ptf1a, smyhc3, tcap, tnni1b, tnni2a.1, tnni2a.2, tnni2a.3, tpm1, tpma, wnt3 (PMID 27239688)

Tetrabromobisphenol A results in decreased activity of protein:
- cat, sod1 (PMID 25846749)

Tetrabromobisphenol A results in increased activity of protein:
- pparg (PMID 24591153)

Interactions in context:
- [2,2',3,4,4',5',6-heptabromodiphenyl ether co-treated with hexabromocyclododecane co-treated with tetrabromobisphenol A co-treated with tetrabromobisphenol-S-bis(2,3-dibromopropyl ether) co-treated with hexabromobenzene] results in decreased expression of ACO1 protein (PMID 18258299)
- [tetrabromobisphenol A co-treated with puerarin] affects the expression of ALDH1A2 mRNA (PMID 24596333)
- [2,2',3,4,4',5',6-heptabromodiphenyl ether co-treated with hexabromocyclododecane co-treated with tetrabromobisphenol A co-treated with tetrabromobisphenol-S-bis(2,3-dibromopropyl ether) co-treated with hexabromobenzene] results in decreased expression of ALDH6A1 protein (PMID 18258299)
- [2,2',3,4,4',5',6-heptabromodiphenyl ether co-treated with hexabromocyclododecane co-treated with tetrabromobisphenol A co-treated with tetrabromobisphenol-S-bis(2,3-dibromopropyl ether) co-treated with hexabromobenzene] results in increased expression of ALDH6A1 protein (PMID 18258299)
- [2,2',3,4,4',5',6-heptabromodiphenyl ether co-treated with hexabromocyclododecane co-treated with tetrabromobisphenol A co-treated with tetrabromobisphenol-S-bis(2,3-dibromopropyl ether) co-treated with hexabromobenzene] results in decreased expression of ALDH8A1 protein (PMID 18258299)
- [2,2',3,4,4',5',6-heptabromodiphenyl ether co-treated with hexabromocyclododecane co-treated with tetrabromobisphenol A co-treated with tetrabromobisphenol-S-bis(2,3-dibromopropyl ether) co-treated with hexabromobenzene] results in increased expression of BHMT protein (PMID 18258299)
- [tetrabromobisphenol A co-treated with puerarin] affects the expression of BMP2B mRNA (PMID 24596333)
- [2,2',3,4,4',5',6-heptabromodiphenyl ether co-treated with hexabromocyclododecane co-treated with tetrabromobisphenol A co-treated with tetrabromobisphenol-S-bis(2,3-dibromopropyl ether) co-treated with hexabromobenzene] results in decreased expression of ENO3 protein (PMID 18258299)
- [2,2',3,4,4',5',6-heptabromodiphenyl ether co-treated with hexabromocyclododecane co-treated with tetrabromobisphenol A co-treated with tetrabromobisphenol-S-bis(2,3-dibromopropyl ether) co-treated with hexabromobenzene] results in increased expression of ENO3 protein (PMID 18258299)
- [2,2',3,4,4',5',6-heptabromodiphenyl ether co-treated with hexabromocyclododecane co-treated with tetrabromobisphenol A co-treated with tetrabromobisphenol-S-bis(2,3-dibromopropyl ether) co-treated with hexabromobenzene] results in increased expression of FTCD protein (PMID 18258299)
- [2,2',3,4,4',5',6-heptabromodiphenyl ether co-treated with hexabromocyclododecane co-treated with tetrabromobisphenol A co-treated with tetrabromobisphenol-S-bis(2,3-dibromopropyl ether) co-treated with hexabromobenzene] results in decreased expression of HPDA protein (PMID 18258299)
- [2,2',3,4,4',5',6-heptabromodiphenyl ether co-treated with hexabromocyclododecane co-treated with tetrabromobisphenol A co-treated with tetrabromobisphenol-S-bis(2,3-dibromopropyl ether) co-treated with hexabromobenzene] results in decreased expression of NQO1 protein (PMID 18258299)
- tetrabromobisphenol A binds to and results in increased activity of PPARG protein (PMID 21561829, 33049310)
- [2,2',3,4,4',5',6-heptabromodiphenyl ether co-treated with hexabromocyclododecane co-treated with tetrabromobisphenol A co-treated with tetrabromobisphenol-S-bis(2,3-dibromopropyl ether) co-treated with hexabromobenzene] results in increased expression of PRDX2 protein (PMID 18258299)
- [2,2',3,4,4',5',6-heptabromodiphenyl ether co-treated with hexabromocyclododecane co-treated with tetrabromobisphenol A co-treated with tetrabromobisphenol-S-bis(2,3-dibromopropyl ether) co-treated with hexabromobenzene] results in increased expression of PRDX6 protein (PMID 18258299)
- [tetrabromobisphenol A co-treated with puerarin] affects the expression of TBX1 mRNA (PMID 24596333)
- [2,2',3,4,4',5',6-heptabromodiphenyl ether co-treated with hexabromocyclododecane co-treated with tetrabromobisphenol A co-treated with tetrabromobisphenol-S-bis(2,3-dibromopropyl ether) co-treated with hexabromobenzene] results in decreased expression of TFA protein (PMID 18258299)
- tetrabromobisphenol A inhibits the reaction [Triiodothyronine binds to THRA protein] (PMID 22086976)
- tetrabromobisphenol A binds to and results in increased activity of THRB protein (PMID 33049310)
- tetrabromobisphenol A inhibits the reaction [Triiodothyronine binds to THRB protein] (PMID 29409039)
- [2,2',3,4,4',5',6-heptabromodiphenyl ether co-treated with hexabromocyclododecane co-treated with tetrabromobisphenol A co-treated with tetrabromobisphenol-S-bis(2,3-dibromopropyl ether) co-treated with hexabromobenzene] results in increased expression of TKT protein (PMID 18258299)

Effects on cell and tissue processes:
- tetrabromobisphenol A results in increased apoptotic process, in Head, Cells (PMID 27239688)
- tetrabromobisphenol A results in increased apoptotic process, in Tail, Cells (PMID 27239688)
- tetrabromobisphenol A results in increased apoptotic process, in Embryo, Nonmammalian, Brain (PMID 25846749)
- tetrabromobisphenol A results in increased apoptotic process, in Embryo, Nonmammalian, Heart (PMID 25846749)
- tetrabromobisphenol A results in increased apoptotic process, in Embryo, Nonmammalian, Tail (PMID 25846749)
- tetrabromobisphenol A results in increased cell death (PMID 27592553)
- tetrabromobisphenol A results in decreased cell population proliferation, in Liver, Cell Line (PMID 25544063)
- tetrabromobisphenol A results in decreased cell population proliferation, in Embryo, Nonmammalian, Myocardium (PMID 25846749)
- tetrabromobisphenol A results in decreased embryo development, in Embryo, Nonmammalian (PMID 25711236)
- puerarin inhibits the reaction [tetrabromobisphenol A results in decreased embryonic morphogenesis], in Embryo, Nonmammalian, Heart (PMID 24596333)
- tetrabromobisphenol A results in decreased embryonic morphogenesis, in Embryo, Nonmammalian, Heart (PMID 24596333)
- tetrabromobisphenol A results in decreased glutathione peroxidase activity, in Embryo, Nonmammalian (PMID 25846749)
- tetrabromobisphenol A affects hatching, in Embryo, Nonmammalian (PMID 25846749)
- tetrabromobisphenol A affects larval development (PMID 27239688)
- tetrabromobisphenol A affects larval locomotory behavior (PMID 27239688)
- tetrabromobisphenol A affects lipid homeostasis, in Embryo, Nonmammalian (PMID 24591153)
- tetrabromobisphenol A results in increased negative regulation of multicellular organism growth, in Body Regions (PMID 30763833)
- tetrabromobisphenol A results in decreased neuron development, in Head, Motor Neurons (PMID 27239688)
- 4-(6-bromo-1,3-benzodioxol-5-yl)-3a,4,5,9b-3H-cyclopenta(c)quinoline inhibits the reaction [tetrabromobisphenol A results in decreased oocyte maturation], in Oocytes (PMID 26490843)
- RTKI cpd inhibits the reaction [tetrabromobisphenol A results in decreased oocyte maturation], in Oocytes (PMID 26490843)
- tetrabromobisphenol A results in decreased oocyte maturation, in Oocytes (PMID 26490843)
- tetrabromobisphenol A results in decreased optomotor response, in Embryo, Nonmammalian, Eye (PMID 26765085)
- tetrabromobisphenol A results in decreased pericardium development, in Embryo, Nonmammalian, Heart (PMID 24596333)
- tetrabromobisphenol A results in increased positive regulation of apoptotic process, in Embryo, Nonmammalian, Myocytes, Cardiac (PMID 24596333)
- tetrabromobisphenol A affects retinal pigment epithelium development, in Embryo, Nonmammalian, Retinal Pigment Epithelium (PMID 26765085)
- tetrabromobisphenol A affects swimming, in Embryo, Nonmammalian (PMID 26765085)
